Possible Mus musculus genes, matched automatically to the figure's text: Mos, tu, Ar, hf

Caption: Enriched GO network groups using ClueGO/CluePedia-based enrichment. a Network view for KEGG pathway of CurcuUp-Regulated proteins and b Biological Process of CurcuDown-Regulated proteins. Terms (each represented as node) are functionally grouped based on shared genes (kappa score ≥ 0.4) and are shown with different colors. The specific players (proteins) of each node are highlighted with the respective gene name Node color represents the class that they belong. The size of the nodes indicates the degree of significance. Within each class, the most significant term (indicated with colored and bold characters) defines the name of the group. Ungrouped terms are not shown
Paper: SWATH-MS based quantitative proteomics analysis reveals that curcumin alters the metabolic enzyme profile of CML cells by affecting the activity of miR-22/IPO7/HIF-1α axis. Francesca Monteleone, et al. J Exp Clin Cancer Res. 2018;37:170. PMC6060558, F4
Pathway figure: Enriched GO network groups using ClueGO/CluePedia-based enrichment
